EC 2.7.8.5: CDP-diacylglycerol-glycerol-3-phosphate 1-phosphatidyltransferase (BRENDA) (part 1 of 2)
BRENDA pathways: cardiolipin biosynthesis
KEGG pathways: Glycerophospholipid metabolism
MetaCyc pathways: cardiolipin biosynthesis I; cardiolipin biosynthesis II; cardiolipin biosynthesis III; phosphatidylglycerol biosynthesis I; phosphatidylglycerol biosynthesis II; type I lipoteichoic acid biosynthesis (S. aureus)

Protein in Escherichia coli: studied in [Hirabayashi 1976, Dowhan 1992, Dowhan 1981, Tyhach 1975]
Reaction and mechanism in Escherichia coli: CDP-diacylglycerol + sn-glycerol 3-phosphate = CMP + 1-(3-sn-phosphatidyl)-sn-glycerol 3-phosphate (ordered sequential bi-bi reaction) [Hirabayashi 1976, Dowhan 1992, Dowhan 1981]
Substrates and products in Escherichia coli: CDP-diacylglycerol + sn-glycero-3-phosphate <=> CMP + phosphatidylglycerophosphate (product: 3-sn-phosphatidyl-1'-sn-glycerol 3'-phosphate) [Hirabayashi 1976]; dCDP-diacylglycerol + sn-glycero-3-phosphate -> dCMP + phosphatidylglycerophosphate [Hirabayashi 1976, Dowhan 1992, Dowhan 1981]; cytidine 5'-monophosphate dependent exchange between glycerol 3-phosphate and phosphatidylglycerophosphate [Hirabayashi 1976]; CDP-diacylglycerol + sn-glycero-3-phosphate -> CMP + phosphatidylglycerophosphate [Dowhan 1992, Dowhan 1981, Tyhach 1975]; DL-2-hexadecoxy-3-octadecoxypropylphosphonyl-O-(cytidine 5'-phosphate) + sn-glycero-3-phosphate -> ? + phosphatidylglycerophosphate [Tyhach 1975]; DL-3,4-dioctadecoxybutylphosphonyl-O-(cytidine 5'-phosphate) + sn-glycerol 3-phosphate -> ? + phosphatidylglycerophosphate [Tyhach 1975]
Metals and ions in Escherichia coli: Mg2+ (absolute requirement for a divalent metal, Mg2+ required, Km: 50 mM, inhibition above 150 mM) [Dowhan 1981]
Activators (+) in Escherichia coli: Triton X-100 (0.5-6%, absolute requirement) [Hirabayashi 1976]; Triton X-100 (0.2%) [Dowhan 1981]; Triton X-100 (maximal activity is dependent on Triton X-100) [Dowhan 1981]
Inhibitors (-) in Escherichia coli: CDP-diacylglycerol (inhibition of CDP-diacylglycerol formation) [Hirabayashi 1976]; glycerol 3-phosphate (inhibition of CDP-diacylglycerol formation) [Hirabayashi 1976]; Liponucleotide (forms a dead-end complex at high concentrations inhibiting both, the forward and the reverse reaction) [Hirabayashi 1976]; Ca2+ [Dowhan 1992]; CDP-diacylglycerol (uncompetitive at high concentration) [Dowhan 1981]; Mg2+ (required, Km: 50 mM, inhibition above 150 mM) [Dowhan 1981]
KM in Escherichia coli: 0.034 mM for dCDP-diacylglycerol (30°C, pH 8.0) [Hirabayashi 1976]; 0.046 mM for CDP-diacylglycerol (30°C, pH 8.0) [Hirabayashi 1976]; 0.32 mM for sn-glycerol 3-phosphate (30°C, pH 8.0) [Hirabayashi 1976]; 0.04 mM for (d)CDP-diacylglycerol (37°C, pH 8.0) [Dowhan 1992]; 0.32 mM for sn-glycerol 3-phosphate (pH 8.0, 37°C) [Dowhan 1992, Dowhan 1981]; 0.034 mM for dCDP-diacylglycerol (37°C, pH 8.0) [Dowhan 1981]; 0.046 mM for CDP-diacylglycerol (37°C, pH 8.0) [Dowhan 1981]; 0.06 mM for DL-3,4-Dioctadecoxybutylphosphonyl-O-(cytidine 5'-phosphate) (37°C) [Tyhach 1975]; 0.08 mM for DL-2-Hexadecoxy-3-octadecoxypropylphosphonyl-O-(cytidine 5'-phosphate) (37°C) [Tyhach 1975]
Specific activity in Escherichia coli: 22 µmol/min/mg (37°C, pH 8.0) [Dowhan 1992]; 18.6 µmol/min/mg (37°C, pH 8.0) [Dowhan 1981]
Localisation in Escherichia coli: membrane (associated) [Hirabayashi 1976]
Subunits in Escherichia coli: x * 24000, SDS-PAGE [Hirabayashi 1976, Dowhan 1981]
Molecular weight in Escherichia coli: 24000 Da (x * 24000, SDS-PAGE) [Hirabayashi 1976, Dowhan 1981]; 200000 Da (gel filtration) [Hirabayashi 1976]
Temperature range in Escherichia coli: 37 °C (assay at) [Dowhan 1992, Dowhan 1981, Tyhach 1975]
Thermal stability in Escherichia coli: 55 °C (5 min, stable, partially purified enzyme, Triton X-100 extract) [Hirabayashi 1976, Dowhan 1992]; 60 °C (5 min, 50% loss of activity, partially purified enzyme, Triton X-100 extract) [Hirabayashi 1976, Dowhan 1992]; 65 °C (5 min, complete loss of activity, partially purified enzyme, Triton X-100 extract) [Hirabayashi 1976, Dowhan 1992]
Stability in Escherichia coli: combination of both 4 M urea and 1% SDS at 30°C completely inactivates [Hirabayashi 1976, Dowhan 1992]; SDS, 1%, 50% loss of activity after 2 h at 30°C [Hirabayashi 1976, Dowhan 1992]; urea, 8 M, stable in presence of 0.1% Triton X-100 after 2 h at 30°C [Hirabayashi 1976, Dowhan 1992]
Storage in Escherichia coli: -80°C, 50 mM Tris-HCl, pH 7.0, 10 mM MgCl2, 2 mM DTT, 0.1% Triton X-100, stable for at least 3 years [Dowhan 1992]; 4°C, 50 mM Tris-HCl, pH 7.0, 10 mM MgCl2, 2 mM DTT, 0.1% Triton X-100, stable for several months [Dowhan 1992]

Protein in Cricetulus griseus: Chinese hamster ovary cells, strain CHO-K1 [Kawasaki 2001]; PGS1 (Q9Z2Z7) (chinese hamster) [Hatch 2008]
Natural substrates and products in Cricetulus griseus: CDP-1,2-diacyl-sn-glycerol + sn-glycerol 3-phosphate -> phosphatidylglycerophosphate + CMP (cardiolipin (phospholipid) biosynthesis, regulation by short chain cell-permeable ceramide (C2-Cer: N-acetylsphingosine) signalling and levels of active GTP-bound RhoA) [Hatch 2008]
Substrates and products in Cricetulus griseus: CDP-diacylglycerol + sn-glycero-3-phosphate -> CMP + phosphatidylglycerophosphate [Kawasaki 2001]; no substrate: L-serine, myoinositol [Kawasaki 2001]; CDP-1,2-diacyl-sn-glycerol + sn-glycerol 3-phosphate -> phosphatidylglycerophosphate + CMP (in vitro assay on mitochondrial fractions of cells grown in presence or absence of 30-50 microM N-acetylsphingosine) [Hatch 2008]
Metals and ions in Cricetulus griseus: Ca2+ (at 6 mM, 2.3fold stimulation) [Kawasaki 2001]; Cd2+ (inhibitory) [Kawasaki 2001]; Co2+ (inhibitory) [Kawasaki 2001]; Mg2+ (slight stimulation) [Kawasaki 2001]; Mn2+ (inhibitory) [Kawasaki 2001]; Zn2+ (inhibitory) [Kawasaki 2001]
Activators (+) in Cricetulus griseus: Ca2+ (at 6 mM, 2.3fold stimulation) [Kawasaki 2001]; Mg2+ (slight stimulation) [Kawasaki 2001]
Inhibitors (-) in Cricetulus griseus: Cd2+ [Kawasaki 2001]; Co2+ [Kawasaki 2001]; Mn2+ [Kawasaki 2001]; Zn2+ [Kawasaki 2001]
KM in Cricetulus griseus: 0.288 mM for CDP-diacylglycerol (37°C, pH 7.4) [Kawasaki 2001]
Specific activity in Cricetulus griseus: 12 µmol/min/mg (37°C, pH 7.4) [Kawasaki 2001]; 135% increased activity in parental CHO-K1 cell line, stably expressing dominant-negative RhoA(S19N), N-acetylsphingosine-treated, mitochondrial fraction [Hatch 2008]; 29% increased activity in CHO-K1 cell line E91, stably expressing dominant-negative RhoA(S19N), N-acetylsphingosine-treated, mitochondrial fraction [Hatch 2008]; 64% increased activity in TNFalpha-treated (1 h, 30 nM) parental CHO-K1 cell line, mitochondrial fraction [Hatch 2008]; no change in activity in TNFalpha-treated (1 h, 30 nM) CHO-K1 cell line E91, mitochondrial fraction [Hatch 2008]; slighty decreased constitutive activity in CHO-K1 cell line E91, stably expressing dominant-negative RhoA(S19N), mitochondrial fraction [Hatch 2008]; 0.000191 µmol/min/mg (parental CHO-K1 cell line, mitochondrial fraction) [Hatch 2008]; 0.000192 µmol/min/mg (CHO-K1 cell line E91, mitochondrial fraction) [Hatch 2008]; 0.000197 µmol/min/mg (CHO-K1 cell line E91, N-acetylsphingosine-treated, no change in activity compared to untreated cells, mitochondrial fraction) [Hatch 2008]; 0.000299 µmol/min/mg (or 76% increased activity in parental CHO-K1 cell line, N-acetylsphingosine-treated, mitochondrial fraction) [Hatch 2008]
Localisation in Cricetulus griseus: mitochondrion [Kawasaki 2001, Hatch 2008]
Source tissue in Cricetulus griseus: CHO cell [Kawasaki 2001]; CHO-K1 cell (chinese hamster ovary parental cell line (2.5fold induction of PGP synthase mRNA in response to N-acetylsphingosine-treatment, qRT-PCR) and etoposide-/N-acetylsphingosine-resistant cell line E91 (defect in ceramide signalling and RhoGAP activity, non-significant 1.2fold induction of PGP synthase mRNA in response to N-acetylsphingosine-treatment, qRT-PCR)) [Hatch 2008]
Subunits in Cricetulus griseus: x * 60000, SDS-PAGE [Kawasaki 2001]
Molecular weight in Cricetulus griseus: 60000 Da (x * 60000, SDS-PAGE) [Kawasaki 2001]
Names used in Cricetulus griseus: PGP synthase [Hatch 2008]; phosphatidylglycerolphosphate synthase [Hatch 2008]

Protein in Arabidopsis thaliana: studied in [Babiychuk 2003]; PGPS1 (O80952), PGPS2 (Q9M2W3) [Muller 2001, Xu 2002]; PGPS1 (O80952) (PGPS1) [Tanoue 2014]
Natural substrates and products in Arabidopsis thaliana: CDP-diacylglycerol + sn-glycerol 3-phosphate -> CMP + 3(3-sn-phosphatidyl)-sn-glycerol 1-phosphate [Tanoue 2014]
Substrates and products in Arabidopsis thaliana: CDP-diacylglycerol + sn-glycero-3-phosphate -> CMP + phosphatidylglycerophosphate [Babiychuk 2003]; CDP-diacylglycerol + sn-glycero-3-phosphate -> CMP + phosphatidylglycerophosphate (CDP-dipalmitoylglycerol is a better substrate than CDP-dioleolylglycerol) [Muller 2001]; no substrate: inositol, serine, choline, phosphatidylglycerol [Muller 2001]
Metals and ions in Arabidopsis thaliana: Mn2+ (required) [Muller 2001]
Activators (+) in Arabidopsis thaliana: Triton X-100 (stimultaion, best at 0.5-0.8%) [Muller 2001]
KM in Arabidopsis thaliana: 0.012 mM for CDP-diacylglycerol (30°C, pH 8.5, isozyme PGPS1) [Muller 2001]; 0.017 mM for CDP-diacylglycerol (30°C, pH 8.5, isozyme PGPS2) [Muller 2001]; 0.052 mM for glycerol 3-phosphate (30°C, pH 8.5, isozyme PGPS1) [Muller 2001]; 0.062 mM for glycerol 3-phosphate (30°C, pH 8.5, isozyme PGPS2) [Muller 2001]
Function in Arabidopsis thaliana: malfunction (an isolated pgp1/pgp2 double mutant pgp1-2 of Arabidopsis thaliana shows delayed embryo development, the majority of seeds from the mutant do not germinate, mutant thylakoid membranes do not develop in plastids, mitochondrial membrane structures are abnormal in the mutant embryos, and radiolabeling of phospholipids shows that radioactivity is not significantly incorporated into phosphatidylglycerol. Structures of chloroplasts and mitochondria in embryonic cells of pgp1-2 and pgp1-2pgp2, and phenotypes, detailed overview) [Tanoue 2014]; metabolism (phosphatidylglycerophosphate synthase catalyzes a committed step in the biosynthesis of phosphatidylglycerol) [Tanoue 2014]; physiological function (phosphatidylglycerol biosynthesis by the enzyme is essential for the development of embryos and normal membrane structures of chloroplasts and mitochondria in Arabidopsis thaliana) [Tanoue 2014]
Localisation in Arabidopsis thaliana: plastid [Xu 2002]; chloroplast (PGP1) [Tanoue 2014]; endoplasmic reticulum (PGP2, probably) [Tanoue 2014]; microsome (PGP2) [Tanoue 2014]; mitochondrion (PGP1) [Tanoue 2014]
Source tissue in Arabidopsis thaliana: embryo [Tanoue 2014]; leaf [Tanoue 2014]; seed [Tanoue 2014]
Variants in Arabidopsis thaliana: loss-of-function mutation of enzyme results in pigment-deficient plants with severely compromised biogenensis of thylakoid membranes [Babiychuk 2003]; enzyme deficient mutant, carries a point mutation in the CDP-alcohol phosphotransferase motif, 80% reduction in plastidic enzyme activity [Xu 2002]; isolation of naturally occuring pgp1/pgp2 double mutant pgp12, phenotype,overview [Tanoue 2014]
pH optimum in Arabidopsis thaliana: 8.5 [Muller 2001]
Cloning in Arabidopsis thaliana: phosphatidylglycerophosphate synthase is encoded by PGP1 and PGP2 in Arabidopsis thaliana [Tanoue 2014]
Names used in Arabidopsis thaliana: PGP synthase [Tanoue 2014]; PGPS1 [Tanoue 2014]; PGPS2 [Tanoue 2014]; phosphatidylglycerophosphate synthase [Tanoue 2014]

Protein in Saccharomyces cerevisiae: studied in [Carman 1983, Dzugasova 1998, Minskoff 1997, Shen 1998, Zhong 2003, He 2004, Batova 2009]
Natural substrates and products in Saccharomyces cerevisiae: CDP-1,2-diacyl-sn-glycerol + glycerol 3-phosphate -> ? (essential for normal cardiolipin content of cells) [Dzugasova 1998]; CDP-1,2-diacyl-sn-glycerol + glycerol 3-phosphate -> ? (first enzyme of cardiolipin biosynthetic pathway) [Minskoff 1997]; CDP-1,2-diacyl-sn-glycerol + glycerol 3-phosphate -> ? (regulation of enzyme) [Shen 1998, Zhong 2003]; CDP-1,2-diacyl-sn-glycerol + glycerol 3-phosphate -> CMP + 3(3-sn-phosphatidyl)-sn-glycerol 1-phosphate (the enzyme catalyzes the first committed step in synthesis of cardiolipid. In response to inositol, decrease in Pgs1p enzyme activity is associated with increased phosphorylation of Pgs1p. Phosphorylation of a phospholipid biosynthetic enzyme in response to inositol, new mechanism of inositol-mediated regulation) [He 2004]; CDP-diacylglycerol + sn-glycerol 3-phosphate -> CMP + 3(3-sn-phosphatidyl)-sn-glycerol 1-phosphate [Batova 2009]
Substrates and products in Saccharomyces cerevisiae: CDP-diacylglycerol + sn-glycerol 3-phosphate -> CMP + 3(3-sn-phosphatidyl)-sn-glycerol 1-phosphate [Minskoff 1997]
Metals and ions in Saccharomyces cerevisiae: Co2+ (maximal activity depends on 0.1 mM Mn2+, 0.3 mM Mg2+ or 1 mM Co2+) [Carman 1983]; Mg2+ (maximal activity is dependent on 0.1 mM Mn2+, 0.3 mM Mg2+ or 1 mM Co2+) [Carman 1983]; Mn2+ (maximal activity depends on 0.1 mM Mn2+, 0.3 mM Mg2+ or 1 mM Co2+) [Carman 1983]
Activators (+) in Saccharomyces cerevisiae: Triton X-100 (at 1 mM) [Carman 1983]; Triton X-100 (maximal activity is dependent on Triton X-100) [Carman 1983]
KM in Saccharomyces cerevisiae: 0.027 mM for glycerol 3-phosphate [Minskoff 1997]; 0.033 mM for CDP-diacylglycerol [Minskoff 1997]
Function in Saccharomyces cerevisiae: physiological function (mitochondrial PGPS catalyzes the first step of cardiolipin synthesis) [Batova 2009]
Localisation in Saccharomyces cerevisiae: mitochondrion [Carman 1983, Dzugasova 1998, Batova 2009]; mitochondrion (inner membrane) [Minskoff 1997]
Post-translational modification in Saccharomyces cerevisiae: phosphoprotein (in response to inositol, decrease in Pgs1p enzyme activity is associated with increased phosphorylation of Pgs1p. Phosphorylation of a phospholipid biosynthetic enzyme in response to inositol, new mechanism of inositol-mediated regulation) [He 2004]
pH optimum in Saccharomyces cerevisiae: 7 [Carman 1983, Minskoff 1997]
Temperature optimum in Saccharomyces cerevisiae: 30 °C [Minskoff 1997]
Cloning in Saccharomyces cerevisiae: the ScPGS1 gene is cloned in the pCgACU5 plasmid [Batova 2009]
Names used in Saccharomyces cerevisiae: Pgs1p [He 2004]; phosphatidylglycerolphosphate synthase [He 2004, Batova 2009]; PGPS [Batova 2009]; ScPGS1 [Batova 2009]

Protein in Schizosaccharomyces pombe: studied in [Jiang 1998, Minskoff 1997]
Natural substrates and products in Schizosaccharomyces pombe: CDP-1,2-diacyl-sn-glycerol + glycerol 3-phosphate -> ? (first enzyme of cardiolipin biosynthetic pathway) [Minskoff 1997]
Substrates and products in Schizosaccharomyces pombe: CDP-diacylglycerol + sn-glycero-3-phosphate -> CMP + phosphatidylglycerophosphate [Jiang 1998, Minskoff 1997]
Metals and ions in Schizosaccharomyces pombe: Mg2+ (slight stimulation) [Jiang 1998]; Mn2+ (inhibitory) [Jiang 1998]
Activators (+) in Schizosaccharomyces pombe: cardiolipin [Jiang 1998]; Mg2+ (slight stimulation) [Jiang 1998]; Triton X-100 (slight stimulation at 0.6 mM, inhibitory above) [Jiang 1998]
Inhibitors (-) in Schizosaccharomyces pombe: Mn2+ [Jiang 1998]; Triton X-100 (slight stimulation at 0.6 mM, inhibitory above) [Jiang 1998]
KM in Schizosaccharomyces pombe: 0.026 mM for glycerol 3-phosphate [Minskoff 1997]; 0.13 mM for CDP-diacylglycerol [Minskoff 1997]
Specific activity in Schizosaccharomyces pombe: 1.17 µmol/min/mg (30°C, pH 7.5) [Jiang 1998]
Localisation in Schizosaccharomyces pombe: mitochondrion (inner membrane) [Jiang 1998, Minskoff 1997]
Subunits in Schizosaccharomyces pombe: dimer (2 * 60000, SDS-PAGE) [Jiang 1998]
Molecular weight in Schizosaccharomyces pombe: 60000 Da (2 * 60000, SDS-PAGE) [Jiang 1998]; 120000 Da (gel filtration) [Jiang 1998]
pH optimum in Schizosaccharomyces pombe: 7 [Jiang 1998, Minskoff 1997]; 7.5 [Minskoff 1997]
Temperature optimum in Schizosaccharomyces pombe: 30 °C [Jiang 1998, Minskoff 1997]; 35 °C [Minskoff 1997]

Protein in Sus scrofa: studied in [McMurray 1978]
Substrates and products in Sus scrofa: CDP-diacylglycerol + sn-glycero-3-phosphate -> CMP + phosphatidylglycerophosphate [McMurray 1978]
Metals and ions in Sus scrofa: Ba2+ (cation requirement is relatively nonspecific, Mg2+, Ba2+ or Ca2+ provides maximal activation in the 10 mM range, Mn2+ or Co2+ stimulates at lower concentration, inhibition at higher concentration) [McMurray 1978]; Ca2+ (cation requirement is relatively nonspecific, Mg2+, Ba2+ or Ca2+ provide maximal activation in the 10 mM range, Mn2+ or Co2+ stimulates at lower concentration, inhibition at higher concentration) [McMurray 1978]; Co2+ (cation requirement is relatively nonspecific, Mg2+, Ba2+ or Ca2+ provides maximal activation in the 10 mM range, Mn2+ or Co2+ stimulates at lower concentration, inhibition at higher concentration) [McMurray 1978]; Mg2+ (cation requirement is relatively nonspecific, Mg2+, Ba2+ or Ca2+ provide maximal activation in the 10 mM range, Mn2+ or Co2+ stimulates at lower concentration, inhibition at higher concentration) [McMurray 1978]; Mn2+ (cation requirement is relatively nonspecific, Mg2+, Ba2+ or Ca2+ provides maximal activation in the 10 mM range, Mn2+ or Co2+ stimulates at lower concentration, inhibition at higher concentration) [McMurray 1978]
Activators (+) in Sus scrofa: phosphatidylethanolamine (stimulates, no stimulation by other diacylglycerophosphatides or lysophosphatides) [McMurray 1978]
Inhibitors (-) in Sus scrofa: Cd2+ (strong inhibition at concentrations above 0.5 mM in presence of Mg2+) [McMurray 1978]; Co2+ (Mn2+ or Co2+ stimulates at lower concentration, inhibition at higher concentration) [McMurray 1978]; Cu2+ (strong inhibition at concentrations above 0.5 mM in presence of Mg2+) [McMurray 1978]; Hg2+ (strong inhibition at concentrations above 0.5 mM in presence of Mg2+) [McMurray 1978]; Mg2+ (Mn2+ or Co2+ stimulates at lower concentration, inhibition at higher concentration) [McMurray 1978]; Zn2+ (strong inhibition at concentrations above 0.5 mM in presence of Mg2+) [McMurray 1978]
Localisation in Sus scrofa: mitochondrion (membrane) [McMurray 1978]
Source tissue in Sus scrofa: liver [McMurray 1978]
Temperature range in Sus scrofa: 37 °C (assay at) [McMurray 1978]

Protein in Rattus norvegicus: studied in [Cao 1994, McMurray 1978, Cao 1995]; myoblastic cell line H9c2 [Xu 1999]
Natural substrates and products in Rattus norvegicus: CDP-1,2-diacyl-sn-glycerol + glycerol 3-phosphate -> ? (involved in synthesis of phosphatidylglycerol) [Cao 1994]
Substrates and products in Rattus norvegicus: CDP-diacylglycerol + sn-glycero-3-phosphate -> CMP + phosphatidylglycerophosphate [Cao 1994, McMurray 1978, Cao 1995]
Activators (+) in Rattus norvegicus: thyroxine (treated of animals for 5 consecutive days with thyroxine at 250 mg per kg of body weight results in enzyme stimulation up to 3.5fold) [Cao 1995]; 8-(4-chlorophenylthio)-cAMP (i.e. CPT-cAMP, stimulation) [Xu 1999]; N-acetylsphingosine (stimulation) [Xu 1999]; Tumor necrosis factor alpha (stimulation) [Xu 1999]
KM in Rattus norvegicus: 0.02 mM for glycerol 3-phosphate (30°C, pH 7.0) [Cao 1994]; 0.046 mM for CDP-diacylglycerol (pH 7.0, 30°C) [Cao 1994]
Localisation in Rattus norvegicus: mitochondrion [Cao 1994]; mitochondrion (membrane) [McMurray 1978]
Source tissue in Rattus norvegicus: heart [Cao 1994]; H9c2 cell (myoblastic cell line) [Xu 1999]
Thermal stability in Rattus norvegicus: 55 °C (mitochondrial fraction, 26% loss of activity after 1 min, 70% loss of activity after 5 min) [Cao 1994]
Application in Rattus norvegicus: medicine (treatment of animals for 5 consecutive days with thyroxine at 250 mg per kg of body weight results in enzyme stimulation up to 3.5fold) [Cao 1995]

Protein in Homo sapiens: PGS1 (Q32NB8) [Morita 2015]
Natural substrates and products in Homo sapiens: CDP-diacylglycerol + sn-glycerol 3-phosphate -> CMP + 3(3-sn-phosphatidyl)-sn-glycerol 1-phosphate [Morita 2015]
Function in Homo sapiens: malfunction (overexpression of phosphatidylglycerophosphate synthase 1, PGS1, increases the cellular contents of phosphatidylglycerol, cardiolipin, and phosphatidylcholine, and reduces that of phosphatidic acid. PGS1 overexpression also elevates the mitochondrial contents of cardiolipin and phosphatidylcholine, but has no effect on the number of mitochondria per cell) [Morita 2015]; metabolism (in mammalian cells, phosphatidylglycerol is produced from CDP-diacylglycerol (CDP-DAG) through two steps catalyzed by phosphatidylglycerophosphate (PGP) synthase and PGP phosphatase. CDP-DAG is formed from phosphatidic acid (PA) by the enzymes CDP-DAG synthase 1 and 2, which are integral membrane proteins located to mitochondria and endoplasmic reticulum. CDP-DAG is converted to PGP by the action of the mitochondrial enzyme PGP synthase 1 (PGS1) through the exchange of glycerol-3-phosphate (G3P) with CMP moiety of CDP-DAG. Phosphatidylglycerophosphate is rapidly dephosphorylated to generate phosphatidylglycerol) [Morita 2015]
Localisation in Homo sapiens: mitochondrion [Morita 2015]
Source tissue in Homo sapiens: HEK-293 cell [Morita 2015]; liver [Morita 2015]; lung [Morita 2015]; skeletal muscle [Morita 2015]; testis (highest expression level of PGS1 mRNA) [Morita 2015]
Cloning in Homo sapiens: gene PGS1, quantitative PCR enzyme expression analysis, recombinant overexpression of FLAG-tagged PGS1 in HEK-293 cells [Morita 2015]
Names used in Homo sapiens: PGP synthase 1 [Morita 2015]; PGS1 [Morita 2015]; phosphatidylglycerophosphate synthase 1 [Morita 2015]

Protein in Bacillus licheniformis: studied in [Larson 1976]
Substrates and products in Bacillus licheniformis: CDP-diacylglycerol + sn-glycero-3-phosphate -> CMP + phosphatidylglycerophosphate (product: 1-(3-glycerophosphoryl)-glycerol 3-phosphate) [Larson 1976]
Metals and ions in Bacillus licheniformis: Ca2+ (cannot substitute for Mg2+ in activation) [Larson 1976]; Mg2+ (80 mM required for maximal activity) [Larson 1976]; Mn2+ (cannot substitute for Mg2+) [Larson 1976]
Activators (+) in Bacillus licheniformis: Triton X-100 (maximal activity is dependent on Triton X-100) [Larson 1976]
KM in Bacillus licheniformis: anomalous kinetics for CDP-diacylglycerol [Larson 1976]; 0.15 mM for sn-glycerol 3-phosphate (30°C, pH 7.0) [Larson 1976]
Specific activity in Bacillus licheniformis: 0.36 µmol/min/mg (pH 7.0, 30°C) [Larson 1976]
Localisation in Bacillus licheniformis: membrane (bound) [Larson 1976]
Temperature range in Bacillus licheniformis: 30 °C (assay at) [Larson 1976]
Storage in Bacillus licheniformis: 4°C, 50% loss of activity after 12 h, broken cell preparation [Larson 1976]
Purification in Bacillus licheniformis: partial [Larson 1976]

Protein in Kluyveromyces lactis: PGS1 (Q874C6) [Tyciakova 2004]; PGS1 (Q874C6) (aerobic yeast, strain JBD100) [Ticha 2008]
Natural substrates and products in Kluyveromyces lactis: essential enzyme in biosynthesis of cardiolipin. The KlPGS1 gene is essential for Kluyveromyces lactis [Tyciakova 2004]
Substrates and products in Kluyveromyces lactis: CDP-1,2-diacyl-sn-glycerol + sn-glycerol 3-phosphate -> phosphatidylglycerophosphate + CMP (20 min, 30°C, Mes-HCl pH 7, 1 mM Triton X-100, 0.3 mM MnCl2) [Ticha 2008]
Specific activity in Kluyveromyces lactis: 0.00127 µmol/min/mg (30% decrease in activity in cells grown in presence of myo-inositol (1 h, 75 microM), mitochondrial extracts) [Ticha 2008]; 0.0018 µmol/min/mg (mitochondrial extracts) [Ticha 2008]
Localisation in Kluyveromyces lactis: mitochondrion [Tyciakova 2004, Ticha 2008]
Source tissue in Kluyveromyces lactis: growth phase culture (similar mRNA levels in cells progressing from exponential to stationary phase when grown on glucose, glycerol and/or ethanol as C source and in presence or absence of phospholipid precursors myo-inositol and/or choline) [Ticha 2008]
Post-translational modification in Kluyveromyces lactis: NetPhos 2.0 predicted motifs at residues Ser13, Thr9, and Tyr4 for protein kinase A and C (high score of 0.8), casein kinase I and II, glycogen-synthase kinase 3, Ca2+-calmodulin-dependent kinase II [Ticha 2008]
Names used in Kluyveromyces lactis: phosphatidylglycerolphosphate synthase [Tyciakova 2004, Ticha 2008]; PGS1 [Ticha 2008]; PGS1 (KlPGS1: PGS1 gene from Kluyveromyces lactis) [Ticha 2008]; Pgs1p [Ticha 2008]

Protein in Oryctolagus cuniculus: studied in [Bleasdale 1982]
Substrates and products in Oryctolagus cuniculus: CMP + 1-(3-sn-phosphatidyl)-sn-glycerol 3-phosphate <=> CDP-diacylglycerol + sn-glycerol 3-phosphate [Bleasdale 1982]; cytosine-beta-D-arabinofuranoside-5'-monophosphate dependent incorporation of glycerol 3-phosphate at pH 8.5 but not at pH 6.8 [Bleasdale 1982]
Metals and ions in Oryctolagus cuniculus: Mn2+ (required for CMP-dependent incorporation of glycerol 3-phosphate) [Bleasdale 1982]
Activators (+) in Oryctolagus cuniculus: phosphatidylinositol (required for CMP-dependent incorporation of glycerol 3-phosphate) [Bleasdale 1982]
Inhibitors (-) in Oryctolagus cuniculus: Inositol (inhibits CMP-dependent incorporation of glycerol 3-phosphate by microsomes) [Bleasdale 1982]; Triton X-100 (0.2% inhibits, lower concentrations are required for CMP-dependent incorporation of glycerol 3-phosphate) [Bleasdale 1982]
KM in Oryctolagus cuniculus: 0.19 mM for CMP [Bleasdale 1982]
Localisation in Oryctolagus cuniculus: microsome [Bleasdale 1982]
Source tissue in Oryctolagus cuniculus: lung [Bleasdale 1982]
pH optimum in Oryctolagus cuniculus: 7.4 [Bleasdale 1982]
Temperature range in Oryctolagus cuniculus: 30 °C (assay at) [Bleasdale 1982]

References:
[Cao 1994] Cao, S.G.; Hatch, G.M. Stimulation of phosphatidylglycerophosphate phosphatase activity by unsaturated fatty acids in rat heart (1994), Lipids, 29, 475-480.
[Larson 1976] Larson, T.J.; Hirabayashi, T.; Dowhan, W. Phosphatidylglycerol biosynthesis in Bacillus licheniformis. Resolution of membrane-bound enzymes by affinity chromatography on cytidinediphospho-sn-1,2-diacylglycerol sepharose (1976), Biochemistry, 15, 974-979.
[Bleasdale 1982] Bleasdale, J.E.; Johnston, J.M. CMP-dependent incorporation of [14C]Glycerol 3-phosphate into phosphatidylglycerol and phosphatidylglycerol phosphate by rabbit lung microsomes (1982), Biochim. Biophys. Acta, 710, 377-390.
[Hirabayashi 1976] Hirabayashi, T.; Larson, T.J.; Dowhan, W. Membrane-associated phosphatidylglycerophosphate synthetase from Escherichia coli: purification by substrate affinity chromatography on cytidine 5-diphospho-1,2-diacyl-sn-glycerol sepharose (1976), Biochemistry, 15, 5205-5211.
[Carman 1983] Carman, G.M.; Belunis, C.J. Phosphatidylglycerophosphate synthase activity in Saccharomyces cerevisiae (1983), Can. J. Biochem., 61, 1452-1457.
[Dowhan 1992] Dowhan, W. Phosphatidylglycerophosphate synthase from Escherichia coli (1992), Methods Enzymol., 209, 313-321.
[Dowhan 1981] Dowhan, W.; Hirabayashi, T. Phosphatidylglycerophosphate synthase from Escherichia coli (1981), Methods Enzymol., 71, 555-561.
[McMurray 1978] McMurray, W.C.; Jarvis, E.C. Purification and properties of phosphatidylglycerophosphate synthetase from mammalian liver mitochondria (1978), Can. J. Biochem., 56, 414-419.
[Tyhach 1975] Tyhach, R.J.; Rosenthal, A.F.; Tropp, B.E. Substrate activity of phosphonic acid analogues of CDPdiglyceride in the synthesis of phosphoglycerides in Escherichia coli (1975), Biochim. Biophys. Acta, 388, 29-37.
[Cao 1995] Cao, S.G.; Cheng, P.; Angel, A.; Hatch, G.M. Thyroxine stimulates phosphatidylglycerolphosphate synthase activity in rat heart mitochondria (1995), Biochim. Biophys. Acta, 1256, 241-244.
[Babiychuk 2003] Babiychuk, E.; Muller, F.; Eubel, H.; Braun, H.P.; Frentzen, M.; Kushnir, S. Arabidopsis phosphatidylglycerophosphate synthase 1 is essential for chloroplast differentiation, but is dispensable for mitochondrial function (2003), Plant J., 33, 899-909.
[Dzugasova 1998] Dzugasova, V.; Obernauerova, M.; Horvathova, K.; Vachova, M.; Zakova, M.; Subik, J. Phosphatidylglycerolphosphate synthase encoded by the PEL1/PGS1 gene in Saccharomyces cerevisiae is localized in mitochondria and its expression is regulated by phospholipid precursors (1998), Curr. Genet., 34, 297-302.
[Kawasaki 2001] Kawasaki, K.; Kuge, O.; Yamakawa, Y.; Nishijima, M. Purification of phosphatidylglycerophosphate synthase from Chinese hamster ovary cells (2001), Biochem. J., 354, 9-15.
[Jiang 1998] Jiang, F.; Kelly, B.L.; Hagopian, K.; Greenberg, M.L. Purification and characterization of phosphatidylglycerolphosphate synthase from Schizosaccharomyces pombe (1998), J. Biol. Chem., 273, 4681-4688.
[Minskoff 1997] Minskoff, S.A.; Greenberg, M.L. Phosphatidylglycerophosphate synthase from yeast (1997), Biochim. Biophys. Acta, 1348, 187-191.
[Muller 2001] Muller, F.; Frentzen, M. Phosphatidylglycerophosphate synthases from Arabidopsis thaliana (2001), FEBS Lett., 509, 298-302.
[Shen 1998] Shen, H.; Dowhan, W. Regulation of phosphatidylglycerophosphate synthase levels in Saccharomyces cerevisiae (1998), J. Biol. Chem., 273, 11638-11642.
[Xu 1999] Xu, F.Y.; Kelly, S.L.; Hatch, G.M. N-Acetylsphingosine stimulates phosphatidylglycerolphosphate synthase activity in H9c2 cardiac cells (1999), Biochem. J., 337, 483-490.
[Xu 2002] Xu, C.; Hartel, H.; Wada, H.; Hagio, M.; Yu, B.; Eakin, C.; Benning, C. The pgp1 mutant locus of Arabidopsis encodes a phosphatidylglycerolphosphate synthase with impaired activity (2002), Plant Physiol., 129, 594-604.
[Zhong 2003] Zhong, Q.; Greenberg, M.L. Regulation of phosphatidylglycerophosphate synthase by inositol in Saccharomyces cerevisiae is not at the level of PGS1 mRNA abundance (2003), J. Biol. Chem., 278, 33978-33984.
[Tyciakova 2004] Tyciakova, S.; Obernauerova, M.; Dokusova, L.; Kooistra, R.A.; Steensma, H.Y.; Sulo, P.; Subik, J. The KlPGS1 gene encoding phosphatidylglycerolphosphate synthase in Kluyveromyces lactis is essential and assigned to chromosome I (2004), FEMS Yeast Res., 5, 19-27.
[He 2004] He, Q.; Greenberg, M.L. Post-translational regulation of phosphatidylglycerolphosphate synthase in response to inositol (2004), Mol. Microbiol., 53, 1243-1249.
[Ticha 2008] Ticha, E.; Polakovicova, V.; Obernauerova, M. Regulation of phosphatidylglycerolphosphate synthase in aerobic yeast Kluyveromyces lactis (2008), Folia Microbiol. (Praha), 53, 319-324.
[Hatch 2008] Hatch, G.M.; Gu, Y.; Xu, F.Y.; Cizeau, J.; Neumann, S.; Park, J.S.; Loewen, S.; Mowat, M.R. StARD13(Dlc-2) RhoGap mediates ceramide activation of phosphatidylglycerolphosphate synthase and drug response in Chinese hamster ovary cells (2008), Mol. Biol. Cell, 19, 1083-1092.
[Batova 2009] Batova, M.; Dzugasova, V.; Borecka, S.; Goffa, E.; Oblasova, Z.; Subik, J. Molecular and phenotypic analysis of mutations causing anionic phospholipid deficiency in closely related yeast species (2009), Folia Microbiol. (Praha), 54, 30-36.
[Tanoue 2014] Tanoue, R.; Kobayashi, M.; Katayama, K.; Nagata, N.; Wada, H. Phosphatidylglycerol biosynthesis is required for the development of embryos and normal membrane structures of chloroplasts and mitochondria in Arabidopsis (2014), FEBS Lett., 588, 1680-1685.
[Morita 2015] Morita, S.Y.; Terada, T. Enzymatic measurement of phosphatidylglycerol and cardiolipin in cultured cells and mitochondria (2015), Sci. Rep., 5, 11737.